Reaction: H(+) (MNXM1) + androsterone (MNXM730462) + NADPH (MNXM738702) = NADP(+) (MNXM5) + 5alpha-androstane-3alpha,17beta-diol (MNXM729267)
Mass and charge balanced.

The same reaction in each source database:
- KEGG: Androsterone + NADPH + H+ <=> Androstan-3alpha,17beta-diol + NADP+
- MetaCyc: 5-alpha-androstan-3alpha,17beta-diol + NADP+ <= androsterone + NADPH + H+
- Rhea: androsterone + NADPH + H(+) = 5alpha-androstane-3alpha,17beta-diol + NADP(+)
- SABIO-RK: H+ + NADPH + 5alpha-Androstane-3alpha-ol-17-one = NADP+ + 5alpha-Androstane-3alpha,17beta-diol
- SABIO-RK: H+ + NADPH + 5alpha-Androstan-3alpha-ol-17-one = NADP+ + 5alpha-Androstane-3alpha,17beta-diol

Names: androstan-3alpha,17beta-diol:NADP+ 17-oxidoreductase; 3alpha-(17beta)-hydroxysteroid dehydrogenase (NAD(+)); 3(or 17)beta-hydroxysteroid dehydrogenase; 17beta-estradiol 17-dehydrogenase; testosterone 17beta-dehydrogenase (NADP(+))
EC numbers: 1.1.1; 1.1.1.239 (3alpha-(17beta)-hydroxysteroid dehydrogenase (NAD(+))); 1.1.1.51 (3(or 17)beta-hydroxysteroid dehydrogenase); 1.1.1.62 (17beta-estradiol 17-dehydrogenase); 1.1.1.64 (testosterone 17beta-dehydrogenase (NADP(+)))
Source identifiers: KEGG R13219, MetaCyc RXN-21978, Rhea 42156, SABIO-RK 11553, SABIO-RK 14988
MetaNetX MNXR144285
